SynGO synapse annotation of Tanc2
GO-CAM causal activity model. Organism: Rattus norvegicus.
Rationale: Figure 6: TANC2 and Liprin-α are scaffolding proteins in dendritic spines. Immunostaining of hippocampal neurons showed both proteins are localized to the PSD. Pulldowns confirmed both proteins have various PSD interactors. "Identifying TANC2 and liprin-α as enriched in dendritic spines led us to speculate that their distribution and accumulation may also be regulated by actin. Therefore, we transfected neurons with GFP-TANC2 or GFP-liprin-α2 and treated them with either latrunculin B to depolymerize the actin cytoskeleton or jasplakinolide to stabilize actin (Figures S4E and S4F). Latrunculin B treatment reduced the number of TANC2 and liprin-α2 clusters in spines by ~30%, whereas jasplakinolide treatment resulted in an opposite phenotype, with ~30% increase of clusters in spines (Figures S4G and S4H). These data suggest that the localization and clustering of TANC2 and liprin-α2 are affected by the actin cytoskeleton in dendritic spines. This hypothesis is strengthened by the ability of several TANC2- and liprin-α-interacting proteins to directly or indirectly associate with the actin cytoskeleton (Figure S4I)." Figure 6, S4: TANC2, KIF1A, and Liprin-α depletion affects spine density and morphology. "To get further insights into the roles of TANC2, KIF1A, and liprin-α in dendritic spine morphology, we performed knockdown experiments. TANC2 depletion caused a significant reduction in the total number of protrusions, particularly of mushroom spines (Figure 6F), and the effect was rescued by re-introducing full-length TANC2 (Figure 6F). KIF1A and liprin-α depletion showed a similar phenotype, severely affecting the total number of dendritic protrusions (Figure 6H). These data are consistent with previous findings (Han et al., 2010, McVicker et al., 2016) and show that TANC2, KIF1A, and liprin-α depletion affects spine number and morphology.". Experimental description: M&M: "Female pregnant Wister rats were obtained from Janvier Laboratories. Hippocampal neurons were obtained from embryos of both genders at the embryonic day 18 (E18) stage of development."
Gene products: Tanc2

Annotated activities:
1. structural constituent of postsynaptic density, enabled by Tanc2 [cell-based assay, confocal microscopy, direct assay, over expression analysis, pharmacological assay: PMID 30021165]
   occurs in: glutamatergic synapse (part of hippocampal formation) [PMID 30021165]